Organism: Homo sapiens
Source: DisGeNet, disease

Members (49):
- ADM, AKT1, ALB, AQP1, AVP, BDKRB1, BDKRB2, CACNA2D1, CNR1, COMT, CRH, CSF2, CSF3, DISC1, DRD2, EDN1, GCH1, GRIN1, HCRT, HGF, HOXD1, HRH1, HTR1A, HTR3B, HTR7, IFNA2, IL1RN, IL2, KNG1, NPPA, NPPB, NPR1, NRG1, NTSR1, OPRK1, OXT, PDYN, PENK, PLCB1, PNOC, POMC, PROKR1, SLC9A1, TAC1, TNF, TRH, TRPA1, TRPV1, VIP

Category: Pain